Etomidate
Rattus norvegicus, Comparative Toxicogenomics Database, MeSH D005045

Etomidate affects the localization of protein:
- Stx1a (PMID 29320738)

Interactions in context:
- CACNA1I protein affects the susceptibility to Etomidate (PMID 15644869)
- Etomidate promotes the reaction [gamma-Aminobutyric Acid results in increased activity of [GABRA1 protein binds to GABRB2 protein binds to GABRG2 protein]] (PMID 12939268)
- Etomidate results in increased activity of [GABRA1 protein binds to GABRB2 protein binds to GABRG2 protein] (PMID 12939268)
- GABRB2 protein affects the susceptibility to Etomidate (PMID 12939268)

Effects on cell and tissue processes:
- Etomidate affects maintenance of protein location in plasma membrane, in PC12 Cells (PMID 29320738)
